ATG12 (SGD:S000000421)
Organism: Saccharomyces cerevisiae S288C
Type: Gene Ontology causal activity model

Annotated activities:
- ATG12 acts in autophagosome assembly [mutant phenotype: PMID 16874032]
- ATG12 acts in cytoplasm to vacuole targeting by the Cvt pathway [mutant phenotype: PMID 9759731]
- ATG12 acts in piecemeal microautophagy of the nucleus [mutant phenotype: PMID 18701704]
- ATG12 acts in nucleophagy [mutant phenotype: PMID 22768199]
- ATG12 acts in autophagy of mitochondrion [mutant phenotype: PMID 19793921]
- ATG12 acts in C-terminal protein lipidation [direct assay: PMID 17986448]
- ATG12 acts in protein lipidation involved in autophagosome assembly [mutant phenotype: PMID 24485455]
- ATG12 has protein tag activity [physical interaction: PMID 10233150, PMID 10508157, PMID 9759731]
Other statements:
- ATG12 (contributes to Atg8-family ligase activity (input phosphatidylethanolamine)) [direct assay: PMID 17986448]
- ATG12 (contributes to enzyme activator activity (primary input ATG3)) [direct assay: PMID 23503366]
- ATG12 (located in cytosol) [high throughput direct assay: PMID 26928762]
- ATG12 (part of Atg12-Atg5-Atg16 complex) [direct assay: PMID 11897782]